Organism: Homo sapiens
Source: UniProt tissue, tissue

Members (9):
ANKFY1, BTBD9, CASP9, CLTCL1, IGSF8, NUP214, RCAN1, RCAN3, TRAK1

Category: All other tissues